Ortholog: endoplasmic reticulum chaperone BiP
KEGG ortholog K09490
Symbol: HSPA5, BIP
EC: 5.6.1.10

[Pathways]
- Protein export (map03060)
- Protein processing in endoplasmic reticulum (map04141)
- Integrated stress response (ISR) signaling pathway (map04156)
- Antigen processing and presentation (map04612)
- Thyroid hormone synthesis (map04918)
- Parkinson disease (map05012)
- Amyotrophic lateral sclerosis (map05014)
- Prion disease (map05020)
- Pathways of neurodegeneration - multiple diseases (map05022)
- Lipid and atherosclerosis (map05417)

[Functional classification]
- KEGG Orthology (KO) > Brite Hierarchies > Protein families: genetic information processing > Chaperones and folding catalysts
- KEGG Orthology (KO) > Brite Hierarchies > Protein families: genetic information processing > Membrane trafficking
- KEGG Orthology (KO) > Brite Hierarchies > Protein families: signaling and cellular processes > Exosome
- Enzymes > 5. Isomerases > 5.6  Isomerases altering macromolecular conformation > 5.6.1  Enzymes altering polypeptide conformation or assembly > 5.6.1.10  non-chaperonin molecular chaperone ATPase
- Chaperones and folding catalysts > Heat shock proteins > HSP70 / DNAK
- Membrane trafficking > Endoplasmic reticulum (ER) - Golgi transport > Forward pathways > ER-Golgi intermediate compartment (ERGIC) proteins
- Membrane trafficking > Autophagy > ER-phagy > ER stress-related proteins
- Exosome > Exosomal proteins > Exosomal proteins of haemopoietic cells  (B-cell, T-cell, DC-cell, reticulocyte, and mast cell)
- Exosome > Exosomal proteins > Exosomal proteins of other body fluids (saliva and urine)
- Exosome > Exosomal proteins > Exosomal proteins of colorectal cancer cells

[Genes in model organisms]
- Homo sapiens (human): HSPA5
- Mus musculus (house mouse): Hspa5
- Drosophila melanogaster (fruit fly): Hsc70-3
- Caenorhabditis elegans (nematode): hsp-3, hsp-4
- Saccharomyces cerevisiae (budding yeast): KAR2
- Arabidopsis thaliana (thale cress): BIP3, BIP1, BIP2
- Rattus norvegicus (rat): Hspa5
- Danio rerio (zebrafish): hspa5
- Schizosaccharomyces pombe (fission yeast): bip1
- Oryza sativa japonica (Japanese rice): 107275251, BIP1, BIP2, BIP4, 4339788, 4340470, 9266859

[Cross-references]
- GO: 0031072 0140662
- TC: 1.A.33

[References]
- Dudek J et al. Functions and pathologies of BiP and its interaction partners. Cell Mol Life Sci 66:1556-69 (2009) doi:10.1007/s00018-009-8745-y
- Ting J and Lee AS. Human gene encoding the 78,000-dalton glucose-regulated protein and its pseudogene: structure, conservation, and regulation. DNA 7:275-86 (1988) PMID:2840249
- Kimura T et al. Interactions among yeast protein-disulfide isomerase proteins and endoplasmic reticulum chaperone proteins influence their activities. J Biol Chem 280:31438-41 (2005) doi:10.1074/jbc.M503377200
- Yang J et al. Close and Allosteric Opening of the Polypeptide-Binding Site in a Human Hsp70 Chaperone BiP. Structure 23:2191-2203 (2015) doi:10.1016/j.str.2015.10.012
